MNXR119023: hydroperoxy icosatetraenoate dehydratase

Reaction: (15R)-hydroperoxy-(5Z,8Z,11Z,13E)-eicosatetraenoate (MNXM146465) = 15-oxo-(5Z,8Z,11Z,13E)-eicosatetraenoate (MNXM2458) + H2O (WATER)
Mass and charge balanced.
EC numbers: 4.2.1.152 (hydroperoxy icosatetraenoate dehydratase)

The same reaction in each source database:
- MetaCyc RXN-14941: (15R)-HpETE => 15-oxo-ETE + H2O
- Rhea 50152: (15R)-hydroperoxy-(5Z,8Z,11Z,13E)-eicosatetraenoate = 15-oxo-(5Z,8Z,11Z,13E)-eicosatetraenoate + H2O
- ModelSEED rxn47964: (15R)-HPETE = H2O + 15-OxoETE
